# hsa-miR-154-3p

Organism: Homo sapiens
Source: miRTarBase
Content: experimentally tested microRNA to target interactions; genes are those of the organism named

Repressed targets with strong evidence (1):
- WNT5A (Wnt family member 5A): Luciferase reporter assay, Western blot; PMID 26708300

Weak evidence from HITS-CLIP, PMID 19536157 (1):
NGDN

Weak evidence from HITS-CLIP, PMID 21572407 (1):
CLEC12A

Weak evidence from HITS-CLIP, PMID 23313552 (2):
PLXNA3, ZMYM1

Weak evidence from HITS-CLIP, PMID 23824327 (8):
- ACTR2 (actin related protein 2)
- AKIP1 (A-kinase interacting protein 1)
- CAND1 (cullin associated and neddylation dissociated 1)
- GID4 (GID complex subunit 4 homolog)
- KCNK5 (potassium two pore domain channel subfamily K member 5)
- TADA2A (transcriptional adaptor 2A)
- TDRD1 (tudor domain containing 1)
- TULP4 (TUB like protein 4)

Weak evidence from HITS-CLIP, PMID 27418678 (3):
- FIGN (fidgetin, microtubule severing factor)
- HPS3 (HPS3 biogenesis of lysosomal organelles complex 2 subunit 1)
- RORA (RAR related orphan receptor A)

Weak evidence from PAR-CLIP, HITS-CLIP, PMID 21572407 (1):
- KPNA3 (karyopherin subunit alpha 3)

Weak evidence from PAR-CLIP, PMID 20371350 (1):
- KANSL1 (KAT8 regulatory NSL complex subunit 1)

Weak evidence from PAR-CLIP, PMID 21572407 (4):
FAM217B PANK3 ATP11C LIN52

Weak evidence from PAR-CLIP, PMID 22012620 (2):
MCMBP, PMEPA1

Weak evidence from PAR-CLIP, PMID 22100165 (3):
- SAMD8 (sterile alpha motif domain containing 8)
- ZDHHC2 (zDHHC palmitoyltransferase 2)
- SYPL1 (synaptophysin like 1)

Weak evidence from PAR-CLIP, PMID 23446348 (8):
CHAF1B, FOCAD, MAP1B, MAPK1, MMP16, PLEKHA6, PRKAA1, TRIM66

Weak evidence from PAR-CLIP, PMID 23592263 (3):
ITGB8, MRI1, SMIM13

Weak evidence from PAR-CLIP, PMID 24398324 (1):
BRD3
